Subunit: RAB8A
Organism: Homo sapiens

Complexes listed under this subunit:
- MICAL2, RAB8A [PDB; PDB:5szi]
- RAB8A x4, OCRL x4 [PDB; PDB:3qbt]
- RAB8A x2, OPTN x2 [PDB; PDB:9ikq]
- RAB8A x2, RAB3IL1 x4 [PDB; PDB:4li0]
- RAB8A x2, EHBP1 x2 [PDB; PDB:6zsj, PDB:6zsi]
- RAB8A x2, RAB3IP x4 [PDB; PDB:4lhz, PDB:4lhy, PDB:4lhx]
- RAB8A x2, RILPL2 x2 [PDB; PDB:6rir, PDB:6sq2, PDB:7lwb]
- RAB8A x5 [PDB; PDB:6whe, PDB:4lhw, PDB:4lhv, PDB:6stg, PDB:6stf]
- BIN1-EHBP1-RAB8A complex: BIN1, RAB8A, EHBP1 [CORUM; PMID 26833786]
- HOOK2-PCM1-RAB8A complex: RAB8A, PCM1, HOOK2 [CORUM; PMID 21998199]
- HD-RAB8A-OPTN complex: HTT, RAB8A, OPTN [CORUM, Compleat; PMID 11137014]